ModelSEED model template for human. Each reaction is followed by the functional roles that bring it into a model.

H2O + Choline sulfate => Sulfate + H+ + Choline (rxn00756; conditional)
  requires: Choline-sulfatase (EC 3.1.6.6)
Phosphoenolpyruvate [inside] + TRHL [outside] <=> Pyruvate [inside] + Trehalose 6-phosphate [inside] (rxn02005; conditional)
  requires: PTS system, trehalose-specific IIC component (EC 2.7.1.69) AND Phosphoenolpyruvate-protein phosphotransferase of PTS system (EC 2.7.3.9) AND Phosphocarrier protein of PTS system AND PTS system, trehalose-specific IIB component (EC 2.7.1.69)
Phosphoenolpyruvate [inside] + GLUM [outside] <=> Pyruvate [inside] + D-Glucosamine phosphate [inside] (rxn05569; conditional)
  requires: Phosphoenolpyruvate-protein phosphotransferase of PTS system (EC 2.7.3.9) AND Phosphocarrier protein of PTS system
Phosphoenolpyruvate [inside] + Sucrose [outside] <=> Pyruvate [inside] + 6-Phosphosucrose [inside] (rxn05655; conditional)
  requires: PTS system, sucrose-specific IIB component (EC 2.7.1.69) AND PTS system, sucrose-specific IIC component (EC 2.7.1.69) AND Phosphoenolpyruvate-protein phosphotransferase of PTS system (EC 2.7.3.9) AND Phosphocarrier protein of PTS system
D-Glucose [outside] + Phosphoenolpyruvate [inside] <=> Pyruvate [inside] + D-glucose-6-phosphate [inside] (rxn05226; conditional)
  requires: (PTS system, glucose-specific IIC component (EC 2.7.1.69) AND PTS system, glucose-specific IIB component (EC 2.7.1.69) AND PTS system, glucose-specific IIA component (EC 2.7.1.69)) OR (PTS system, glucose-specific IIC component (EC 2.7.1.69) AND Phosphoenolpyruvate-protein phosphotransferase of PTS system (EC 2.7.3.9) AND Phosphocarrier protein of PTS system AND PTS system, glucose-specific IIB component (EC 2.7.1.69) AND PTS system, glucose-specific IIA component (EC 2.7.1.69)) OR (PTS system, maltose and glucose-specific IIB component (EC 2.7.1.69) AND PTS system, maltose and glucose-specific IIC component (EC 2.7.1.69))
Phosphoenolpyruvate [inside] + D-Fructose [outside] <=> Pyruvate [inside] + D-fructose-1-phosphate [inside] (rxn05560; conditional)
  requires: (PTS system, fructose-specific IIC component (EC 2.7.1.69) AND Phosphoenolpyruvate-protein phosphotransferase of PTS system (EC 2.7.3.9) AND Phosphocarrier protein of PTS system AND PTS system, fructose-specific IIA component (EC 2.7.1.69) AND PTS system, fructose-specific IIB component (EC 2.7.1.69)) OR PTS system, fructose-specific IID component (EC 2.7.1.69)
Phosphoenolpyruvate [inside] + Maltose [outside] <=> Pyruvate [inside] + maltose-6-phosphate [inside] (rxn05607; conditional)
  requires: Maltoporin (maltose/maltodextrin high-affinity receptor, phage lambda receptor protein) OR (PTS system, maltose and glucose-specific IIB component (EC 2.7.1.69) AND Phosphoenolpyruvate-protein phosphotransferase of PTS system (EC 2.7.3.9) AND Phosphocarrier protein of PTS system AND PTS system, maltose and glucose-specific IIC component (EC 2.7.1.69))
Phosphoenolpyruvate [inside] + D-Mannose [outside] <=> Pyruvate [inside] + D-mannose-6-phosphate [inside] (rxn05610; conditional)
  requires: PTS system, mannose-specific IID component (EC 2.7.1.69) OR (PTS system, mannose-specific IIC component (EC 2.7.1.69) AND Phosphoenolpyruvate-protein phosphotransferase of PTS system (EC 2.7.3.9) AND PTS system, mannose-specific IIB component (EC 2.7.1.69) AND Phosphocarrier protein of PTS system AND PTS system, mannose-specific IIA component (EC 2.7.1.69))
H2O + NAD + Formylmethanofuran => NADH + CO2 + Methanofuran (rxn11938; conditional)
  requires: (Formylmethanofuran dehydrogenase (tungsten) subunit C (EC 1.2.99.5) AND Formylmethanofuran dehydrogenase (tungsten) subunit D (EC 1.2.99.5)) OR (Formylmethanofuran dehydrogenase subunit B (EC 1.2.99.5) AND Formylmethanofuran dehydrogenase subunit D (EC 1.2.99.5) AND Formylmethanofuran dehydrogenase subunit C (EC 1.2.99.5) AND Formylmethanofuran dehydrogenase subunit A (EC 1.2.99.5)) OR (Formylmethanofuran dehydrogenase (molybdenum) subunit D (EC 1.2.99.5) AND Formylmethanofuran dehydrogenase (molybdenum) subunit B (EC 1.2.99.5) AND Formylmethanofuran dehydrogenase (molybdenum) subunit C (EC 1.2.99.5))
H2O [inside] + ATP [inside] + L-Glutamate [outside] => ADP [inside] + Phosphate [inside] + L-Glutamate [inside] + H+ [inside] (rxn05146; conditional)
  requires: (Glutamate Aspartate transport ATP-binding protein gltL (TC 3.A.1.3.4) AND Glutamate Aspartate transport system permease protein gltK (TC 3.A.1.3.4) AND Glutamate Aspartate transport system permease protein gltJ (TC 3.A.1.3.4) AND Glutamate Aspartate periplasmic binding protein precursor gltI (TC 3.A.1.3.4)) OR Glutamate ABC transporter, periplasmic glutamine-binding protein
H2O [inside] + ATP [inside] + Mn2+ [outside] => ADP [inside] + Phosphate [inside] + Mn2+ [inside] + H+ [inside] (rxn05149; conditional)
  requires: Manganese ABC transporter, ATP-binding protein SitB AND Manganese ABC transporter, inner membrane permease protein SitD AND Manganese ABC transporter, periplasmic-binding protein SitA AND Manganese ABC transporter, inner membrane permease protein SitC
Mn2+ [outside] + H+ [outside] => Mn2+ [inside] + H+ [inside] (rxn05618; conditional)
  requires: Manganese transport protein MntH
H2O [inside] + ATP [inside] + L-Aspartate [outside] => ADP [inside] + Phosphate [inside] + L-Aspartate [inside] + H+ [inside] (rxn05152; conditional)
  requires: Glutamate Aspartate transport ATP-binding protein gltL (TC 3.A.1.3.4) AND Glutamate Aspartate transport system permease protein gltK (TC 3.A.1.3.4) AND Glutamate Aspartate transport system permease protein gltJ (TC 3.A.1.3.4) AND Glutamate Aspartate periplasmic binding protein precursor gltI (TC 3.A.1.3.4)
H2O [inside] + ATP [inside] + L-Glutamine [outside] => ADP [inside] + Phosphate [inside] + L-Glutamine [inside] + H+ [inside] (rxn05155; conditional)
  requires: (Glutamine ABC transporter, periplasmic glutamine-binding protein (TC 3.A.1.3.2) AND Glutamine transport system permease protein glnP (TC 3.A.1.3.2) AND Glutamine transport ATP-binding protein glnQ (TC 3.A.1.3.2)) OR Glutamine ABC transporter, ATP-binding protein GlnQ
H2O [inside] + ATP [inside] + L-Leucine [outside] => ADP [inside] + Phosphate [inside] + H+ [inside] + L-Leucine [inside] (rxn05161; conditional)
  requires: Branched-chain amino acid transport ATP-binding protein livF (TC 3.A.1.4.1) OR Branched-chain amino acid ABC transporter, amino acid-binding protein (TC 3.A.1.4.1) OR Branched-chain amino acid transport system permease protein livM (TC 3.A.1.4.1) OR Branched-chain amino acid transport ATP-binding protein livG (TC 3.A.1.4.1) OR High-affinity branched-chain amino acid transport system permease protein LivH (TC 3.A.1.4.1) OR High-affinity leucine-specific transport system, periplasmic binding protein livK (TC 3.A.1.4.1)
H2O [inside] + ATP [inside] + L-Proline [outside] => ADP [inside] + Phosphate [inside] + H+ [inside] + L-Proline [inside] (rxn05165; conditional)
  requires: L-proline glycine betaine ABC transport system permease protein ProV (TC 3.A.1.12.1) OR L-proline glycine betaine binding ABC transporter protein proX (TC 3.A.1.12.1)
H2O [inside] + ATP [inside] + L-Valine [outside] => ADP [inside] + Phosphate [inside] + H+ [inside] + L-Valine [inside] (rxn05168; conditional)
  requires: Branched-chain amino acid transport ATP-binding protein livF (TC 3.A.1.4.1) OR Branched-chain amino acid ABC transporter, amino acid-binding protein (TC 3.A.1.4.1) OR Branched-chain amino acid transport system permease protein livM (TC 3.A.1.4.1) OR Branched-chain amino acid transport ATP-binding protein livG (TC 3.A.1.4.1) OR High-affinity branched-chain amino acid transport system permease protein LivH (TC 3.A.1.4.1)
H2O [inside] + ATP [inside] + Thiamin [outside] => ADP [inside] + Phosphate [inside] + H+ [inside] + Thiamin [inside] (rxn05177; conditional)
  requires: (Thiamin ABC transporter, transmembrane component AND Thiamin ABC transporter, ATPase component AND Thiamin ABC transporter, substrate-binding component) OR (Transmembrane component YkoC of energizing module of thiamin-regulated ECF transporter for HydroxyMethylPyrimidine AND Additional substrate-binding component of thiamin-regulated ECF transporter for HydroxyMethylPyrimidine AND Duplicated ATPase component YkoD of energizing module of thiamin-regulated ECF transporter for HydroxyMethylPyrimidine)
H2O [inside] + ATP [inside] + L-Isoleucine [outside] => ADP [inside] + Phosphate [inside] + H+ [inside] + L-Isoleucine [inside] (rxn05179; conditional)
  requires: Branched-chain amino acid transport ATP-binding protein livF (TC 3.A.1.4.1) OR Branched-chain amino acid ABC transporter, amino acid-binding protein (TC 3.A.1.4.1) OR Branched-chain amino acid transport system permease protein livM (TC 3.A.1.4.1) OR Branched-chain amino acid transport ATP-binding protein livG (TC 3.A.1.4.1) OR High-affinity branched-chain amino acid transport system permease protein LivH (TC 3.A.1.4.1)
H2O [inside] + ATP [inside] + BET [outside] => ADP [inside] + Phosphate [inside] + H+ [inside] + BET [inside] (rxn05181; conditional)
  requires: (Glycine betaine ABC transport system, permease protein OpuAB AND Glycine betaine ABC transport system, glycine betaine-binding protein OpuAC AND Glycine betaine ABC transport system, ATP-binding protein OpuAA (EC 3.6.3.32)) OR L-proline glycine betaine ABC transport system permease protein ProV (TC 3.A.1.12.1) OR L-proline glycine betaine binding ABC transporter protein proX (TC 3.A.1.12.1) OR Glycine betaine ABC transport system, ATP-binding protein OpuAA (EC 3.6.3.32) OR Glycine betaine ABC transport system permease protein
H2O [inside] + ATP [inside] + Ferrichrome [outside] => ADP [inside] + Phosphate [inside] + H+ [inside] + Ferrichrome [inside] (rxn05188; conditional)
  requires: (Iron compound ABC uptake transporter substrate-binding protein AND Iron compound ABC uptake transporter ATP-binding protein AND Iron compound ABC uptake transporter permease protein) OR (Ferric hydroxamate ABC transporter (TC 3.A.1.14.3), permease component FhuB AND Ferrichrome transport system permease protein fhuG AND Ferric hydroxamate ABC transporter (TC 3.A.1.14.3), ATP-binding protein FhuC AND Ferric hydroxamate ABC transporter (TC 3.A.1.14.3), periplasmic substrate binding protein FhuD) OR (Heme ABC type transporter HtsABC, permease protein HtsC AND Heme ABC type transporter HtsABC, permease protein HtsB) OR Heme ABC type transporter HtsABC, heme-binding protein
H2O [inside] + ATP [inside] + Fe(III)dicitrate [outside] => ADP [inside] + Phosphate [inside] + H+ [inside] + Fe(III)dicitrate [inside] (rxn05189; conditional)
  requires: Iron(III) dicitrate transport system permease protein fecD (TC 3.A.1.14.1) AND Iron(III) dicitrate transport system, periplasmic iron-binding protein FecB (TC 3.A.1.14.1)
K+ [outside] <=> K+ [inside] (rxn05206; conditional)
  requires: Potassium efflux system KefA protein
Fe+3 [outside] => Fe+3 [inside] (rxn05292; conditional)
  requires: Ferrous iron transport periplasmic protein EfeO, contains peptidase-M75 domain and (frequently) cupredoxin-like domain AND Ferrous iron transport peroxidase EfeB
H2O [inside] + ATP [inside] + 2 Citrate [outside] + Fe+3 [outside] => ADP [inside] + Phosphate [inside] + H+ [inside] + 2 Citrate [inside] + Fe+3 [inside] (rxn05557; conditional)
  requires: Iron(III) dicitrate transport system, periplasmic iron-binding protein FecB (TC 3.A.1.14.1) OR Iron(III) dicitrate transport system permease protein fecD (TC 3.A.1.14.1) OR Iron(III) dicitrate transport ATP-binding protein FecE (TC 3.A.1.14.1)
H2O [inside] + ATP [inside] + ala-L-asp-L [outside] => ADP [inside] + Phosphate [inside] + H+ [inside] + ala-L-asp-L [inside] (rxn05533; conditional)
  requires: Oligopeptide transport ATP-binding protein oppF (TC 3.A.1.5.1) OR Oligopeptide transport system permease protein oppC (TC 3.A.1.5.1) OR Oligopeptide transport ATP-binding protein oppD (TC 3.A.1.5.1) OR Dipeptide-binding ABC transporter, periplasmic substrate-binding component (TC 3.A.1.5.2) OR Oligopeptide ABC transporter, periplasmic oligopeptide-binding protein oppA (TC 3.A.1.5.1)
H2O [inside] + ATP [inside] + gly-glu-L [outside] => ADP [inside] + Phosphate [inside] + H+ [inside] + gly-glu-L [inside] (rxn05534; conditional)
  requires: Oligopeptide transport ATP-binding protein oppF (TC 3.A.1.5.1) OR Oligopeptide transport system permease protein oppC (TC 3.A.1.5.1) OR Oligopeptide transport ATP-binding protein oppD (TC 3.A.1.5.1) OR Dipeptide-binding ABC transporter, periplasmic substrate-binding component (TC 3.A.1.5.2) OR Oligopeptide ABC transporter, periplasmic oligopeptide-binding protein oppA (TC 3.A.1.5.1)
H2O [inside] + ATP [inside] + Gly-Met [outside] => ADP [inside] + Phosphate [inside] + H+ [inside] + Gly-Met [inside] (rxn05535; conditional)
  requires: Oligopeptide transport ATP-binding protein oppF (TC 3.A.1.5.1) OR Oligopeptide transport system permease protein oppC (TC 3.A.1.5.1) OR Oligopeptide transport ATP-binding protein oppD (TC 3.A.1.5.1) OR Dipeptide-binding ABC transporter, periplasmic substrate-binding component (TC 3.A.1.5.2) OR Oligopeptide ABC transporter, periplasmic oligopeptide-binding protein oppA (TC 3.A.1.5.1)
H2O [inside] + ATP [inside] + met-L-ala-L [outside] => ADP [inside] + Phosphate [inside] + H+ [inside] + met-L-ala-L [inside] (rxn05536; conditional)
  requires: Oligopeptide transport ATP-binding protein oppF (TC 3.A.1.5.1) OR Oligopeptide transport system permease protein oppC (TC 3.A.1.5.1) OR Oligopeptide transport ATP-binding protein oppD (TC 3.A.1.5.1) OR Dipeptide-binding ABC transporter, periplasmic substrate-binding component (TC 3.A.1.5.2) OR Oligopeptide ABC transporter, periplasmic oligopeptide-binding protein oppA (TC 3.A.1.5.1)
H2O [inside] + ATP [inside] + gly-asp-L [outside] => ADP [inside] + Phosphate [inside] + H+ [inside] + gly-asp-L [inside] (rxn05537; conditional)
  requires: Oligopeptide transport ATP-binding protein oppF (TC 3.A.1.5.1) OR Oligopeptide transport system permease protein oppC (TC 3.A.1.5.1) OR Oligopeptide transport ATP-binding protein oppD (TC 3.A.1.5.1) OR Dipeptide-binding ABC transporter, periplasmic substrate-binding component (TC 3.A.1.5.2) OR Oligopeptide ABC transporter, periplasmic oligopeptide-binding protein oppA (TC 3.A.1.5.1)
H2O [inside] + ATP [inside] + gly-pro-L [outside] => ADP [inside] + Phosphate [inside] + H+ [inside] + gly-pro-L [inside] (rxn05538; conditional)
  requires: Oligopeptide transport ATP-binding protein oppF (TC 3.A.1.5.1) OR Oligopeptide transport system permease protein oppC (TC 3.A.1.5.1) OR Oligopeptide transport ATP-binding protein oppD (TC 3.A.1.5.1) OR Dipeptide-binding ABC transporter, periplasmic substrate-binding component (TC 3.A.1.5.2) OR Oligopeptide ABC transporter, periplasmic oligopeptide-binding protein oppA (TC 3.A.1.5.1)
H2O [inside] + ATP [inside] + Cys-Gly [outside] => ADP [inside] + Phosphate [inside] + H+ [inside] + Cys-Gly [inside] (rxn05539; conditional)
  requires: Oligopeptide transport ATP-binding protein oppF (TC 3.A.1.5.1) OR Oligopeptide transport system permease protein oppC (TC 3.A.1.5.1) OR Oligopeptide transport ATP-binding protein oppD (TC 3.A.1.5.1) OR Dipeptide-binding ABC transporter, periplasmic substrate-binding component (TC 3.A.1.5.2) OR Oligopeptide ABC transporter, periplasmic oligopeptide-binding protein oppA (TC 3.A.1.5.1)
H2O [inside] + ATP [inside] + Ala-Gln [outside] => ADP [inside] + Phosphate [inside] + H+ [inside] + Ala-Gln [inside] (rxn05540; conditional)
  requires: Oligopeptide transport ATP-binding protein oppF (TC 3.A.1.5.1) OR Oligopeptide transport system permease protein oppC (TC 3.A.1.5.1) OR Oligopeptide transport ATP-binding protein oppD (TC 3.A.1.5.1) OR Dipeptide-binding ABC transporter, periplasmic substrate-binding component (TC 3.A.1.5.2) OR Oligopeptide ABC transporter, periplasmic oligopeptide-binding protein oppA (TC 3.A.1.5.1)
H2O [inside] + ATP [inside] + ala-L-glu-L [outside] => ADP [inside] + Phosphate [inside] + H+ [inside] + ala-L-glu-L [inside] (rxn05541; conditional)
  requires: Oligopeptide transport ATP-binding protein oppF (TC 3.A.1.5.1) OR Oligopeptide transport system permease protein oppC (TC 3.A.1.5.1) OR Oligopeptide transport ATP-binding protein oppD (TC 3.A.1.5.1) OR Dipeptide-binding ABC transporter, periplasmic substrate-binding component (TC 3.A.1.5.2) OR Oligopeptide ABC transporter, periplasmic oligopeptide-binding protein oppA (TC 3.A.1.5.1)
H2O [inside] + ATP [inside] + L-alanylglycine [outside] => ADP [inside] + Phosphate [inside] + H+ [inside] + L-alanylglycine [inside] (rxn05542; conditional)
  requires: Oligopeptide transport ATP-binding protein oppF (TC 3.A.1.5.1) OR Oligopeptide transport system permease protein oppC (TC 3.A.1.5.1) OR Oligopeptide transport ATP-binding protein oppD (TC 3.A.1.5.1) OR Dipeptide-binding ABC transporter, periplasmic substrate-binding component (TC 3.A.1.5.2) OR Oligopeptide ABC transporter, periplasmic oligopeptide-binding protein oppA (TC 3.A.1.5.1)
H2O [inside] + ATP [inside] + Ala-His [outside] => ADP [inside] + Phosphate [inside] + H+ [inside] + Ala-His [inside] (rxn05543; conditional)
  requires: Oligopeptide transport ATP-binding protein oppF (TC 3.A.1.5.1) OR Oligopeptide transport system permease protein oppC (TC 3.A.1.5.1) OR Oligopeptide transport ATP-binding protein oppD (TC 3.A.1.5.1) OR Dipeptide-binding ABC transporter, periplasmic substrate-binding component (TC 3.A.1.5.2) OR Oligopeptide ABC transporter, periplasmic oligopeptide-binding protein oppA (TC 3.A.1.5.1)
H2O [inside] + ATP [inside] + Ala-Leu [outside] => ADP [inside] + Phosphate [inside] + H+ [inside] + Ala-Leu [inside] (rxn05544; conditional)
  requires: Oligopeptide transport ATP-binding protein oppF (TC 3.A.1.5.1) OR Oligopeptide transport system permease protein oppC (TC 3.A.1.5.1) OR Oligopeptide transport ATP-binding protein oppD (TC 3.A.1.5.1) OR Dipeptide-binding ABC transporter, periplasmic substrate-binding component (TC 3.A.1.5.2) OR Oligopeptide ABC transporter, periplasmic oligopeptide-binding protein oppA (TC 3.A.1.5.1)
H2O [inside] + ATP [inside] + ala-L-Thr-L [outside] => ADP [inside] + Phosphate [inside] + H+ [inside] + ala-L-Thr-L [inside] (rxn05545; conditional)
  requires: Oligopeptide transport ATP-binding protein oppF (TC 3.A.1.5.1) OR Oligopeptide transport system permease protein oppC (TC 3.A.1.5.1) OR Oligopeptide transport ATP-binding protein oppD (TC 3.A.1.5.1) OR Dipeptide-binding ABC transporter, periplasmic substrate-binding component (TC 3.A.1.5.2) OR Oligopeptide ABC transporter, periplasmic oligopeptide-binding protein oppA (TC 3.A.1.5.1)
H2O [inside] + ATP [inside] + gly-asn-L [outside] => ADP [inside] + Phosphate [inside] + H+ [inside] + gly-asn-L [inside] (rxn05546; conditional)
  requires: Oligopeptide transport ATP-binding protein oppF (TC 3.A.1.5.1) OR Oligopeptide transport system permease protein oppC (TC 3.A.1.5.1) OR Oligopeptide transport ATP-binding protein oppD (TC 3.A.1.5.1) OR Dipeptide-binding ABC transporter, periplasmic substrate-binding component (TC 3.A.1.5.2) OR Oligopeptide ABC transporter, periplasmic oligopeptide-binding protein oppA (TC 3.A.1.5.1)
H2O [inside] + ATP [inside] + Gly-Gln [outside] => ADP [inside] + Phosphate [inside] + H+ [inside] + Gly-Gln [inside] (rxn05547; conditional)
  requires: Oligopeptide transport ATP-binding protein oppF (TC 3.A.1.5.1) OR Oligopeptide transport system permease protein oppC (TC 3.A.1.5.1) OR Oligopeptide transport ATP-binding protein oppD (TC 3.A.1.5.1) OR Dipeptide-binding ABC transporter, periplasmic substrate-binding component (TC 3.A.1.5.2) OR Oligopeptide ABC transporter, periplasmic oligopeptide-binding protein oppA (TC 3.A.1.5.1)
H2O [inside] + ATP [inside] + Molybdate [outside] => ADP [inside] + Phosphate [inside] + H+ [inside] + Molybdate [inside] (rxn05619; conditional)
  requires: Predicted molybdate-responsive regulator YvgK in bacilli
H2O [inside] + ATP [inside] + Gly-Cys [outside] => ADP [inside] + Phosphate [inside] + H+ [inside] + Gly-Cys [inside] (rxn12848; conditional)
  requires: Oligopeptide transport ATP-binding protein oppF (TC 3.A.1.5.1) OR Oligopeptide transport system permease protein oppC (TC 3.A.1.5.1) OR Oligopeptide transport ATP-binding protein oppD (TC 3.A.1.5.1) OR Dipeptide-binding ABC transporter, periplasmic substrate-binding component (TC 3.A.1.5.2) OR Oligopeptide ABC transporter, periplasmic oligopeptide-binding protein oppA (TC 3.A.1.5.1)
H2O [inside] + ATP [inside] + Gly-Leu [outside] => ADP [inside] + Phosphate [inside] + H+ [inside] + Gly-Leu [inside] (rxn12849; conditional)
  requires: Oligopeptide transport ATP-binding protein oppF (TC 3.A.1.5.1) OR Oligopeptide transport system permease protein oppC (TC 3.A.1.5.1) OR Oligopeptide transport ATP-binding protein oppD (TC 3.A.1.5.1) OR Dipeptide-binding ABC transporter, periplasmic substrate-binding component (TC 3.A.1.5.2) OR Oligopeptide ABC transporter, periplasmic oligopeptide-binding protein oppA (TC 3.A.1.5.1)
H2O [inside] + ATP [inside] + Gly-Phe [outside] => ADP [inside] + Phosphate [inside] + H+ [inside] + Gly-Phe [inside] (rxn12850; conditional)
  requires: Oligopeptide transport ATP-binding protein oppF (TC 3.A.1.5.1) OR Oligopeptide transport system permease protein oppC (TC 3.A.1.5.1) OR Oligopeptide transport ATP-binding protein oppD (TC 3.A.1.5.1) OR Dipeptide-binding ABC transporter, periplasmic substrate-binding component (TC 3.A.1.5.2) OR Oligopeptide ABC transporter, periplasmic oligopeptide-binding protein oppA (TC 3.A.1.5.1)
H2O [inside] + ATP [inside] + Gly-Tyr [outside] => ADP [inside] + Phosphate [inside] + H+ [inside] + Gly-Tyr [inside] (rxn12851; conditional)
  requires: Oligopeptide transport ATP-binding protein oppF (TC 3.A.1.5.1) OR Oligopeptide transport system permease protein oppC (TC 3.A.1.5.1) OR Oligopeptide transport ATP-binding protein oppD (TC 3.A.1.5.1) OR Dipeptide-binding ABC transporter, periplasmic substrate-binding component (TC 3.A.1.5.2) OR Oligopeptide ABC transporter, periplasmic oligopeptide-binding protein oppA (TC 3.A.1.5.1)

These steps belong to the pathway Membrane Transport.